Relations of Homo sapiens UQCRFS1 in Recon X, through Pathway Commons
These relations were computed from reaction records, so a cited paper may support only one of the underlying steps.

UQCRFS1 catalyses a step that follows the step catalysed by ALDH1B1 [PMID 10453733, 11047755]; ALDH2 [PMID 10453733, 11047755]; ALDH3A2 [PMID 10453733, 11047755]; ALDH7A1 [PMID 10453733, 11047755]; ALDH9A1 [PMID 10453733, 11047755]; CYB5D1 [PMID 18831974]; SUOX [PMID 14729666]; VNN1 [PMID 10453733, 11047755]; VNN2 [PMID 10453733, 11047755]; VNN3P [PMID 10453733, 11047755].
UQCRFS1 catalyses a step that precedes the step catalysed by ALDH1B1 [PMID 10453733, 11047755]; ALDH2 [PMID 10453733, 11047755]; ALDH3A2 [PMID 10453733, 11047755]; ALDH7A1 [PMID 10453733, 11047755]; ALDH9A1 [PMID 10453733, 11047755]; CYB5D1 [PMID 18831974]; SUOX [PMID 14729666]; VNN1 [PMID 10453733, 11047755]; VNN2 [PMID 10453733, 11047755]; VNN3P [PMID 10453733, 11047755].
UQCRFS1 controls consumption of ferrocytochrome c; phenylacetaldehyde [PMID 17379813, 18621017]; phenylacetate [PMID 17379813, 18621017].
UQCRFS1 controls production of ferricytochrome c; phenylacetaldehyde [PMID 17379813, 18621017]; phenylacetate [PMID 17379813, 18621017].
UQCRFS1 is in a complex with CYC1; UQCR10; UQCR11; UQCRB; UQCRC1; UQCRC2; UQCRH; UQCRQ.